Pathway figure: Redox regulation of the insulin signalling pathway
Paper: Redox regulation of the insulin signalling pathway. Claudia Lennicke, et al. Redox Biol. 2021 Jun;42:101964. PMC8113030, F4
Automatic matches of the figure's words to Homo sapiens gene names (unchecked): GSK3B, AKT2, PDK1
Automatic matches of the figure's words to Mus musculus gene names (unchecked): Gsk3b, Akt2, Pdk1

Caption: Insulin signalling regulates the activity of FOXO and NRF2. The role of insulin signalling is primarily the maintenance of glucose homeostasis and anabolic processes. GSK3β is an enzyme that counteracts insulin-stimulated glycogen formation. In addition, GSK3β inhibits NRF2 via phosphorylation and nuclear exclusion, thus impacting the generation of reducing equivalents (e.g. NADPH) necessary for anabolic reactions. However, phosphorylated (i.e. active) AKT2 leads to inhibitory phosphorylation of GSK3β, therefore leaving NRF2 active. In contrast, AKT2 also phosphorylates and inhibits FOXO, a major transcription factor regulating cellular responses to fasting.
